MNXR187217: 2-oxoacid oxidoreductase (ferredoxin)

Reaction: CO2 (MNXM13) + ACYL-COA (MNXM491059) + 2 Reduced-ferredoxins (MNXM681091) = 2-Oxo-carboxylates (MNXM481104) + 2 Oxidized-ferredoxins (MNXM588581) + CoA (MNXM727276)
Not balanced or not checked.
EC numbers: 1.2.7.11 (2-oxoacid oxidoreductase (ferredoxin))

The same reaction in each source database:
- ModelSEED rxn47013: CoA + 2-Oxo-carboxylates + 2 Oxidized-ferredoxins = CO2 + H+ + ACYL-COA + 2 Reduced-ferredoxins
